Candidate Homo sapiens genes, from OCR of the figure and alias matching: CSPG5, CCN5, APOE, WNT5A, SERPINE1, BMP4, NGFR, CDH2, TNFRSF19, EFNB3, EGFR, ITGA4, NGF, KNDC1, MAP2, HPSE, CP, MYH10, FARP2, ALS2, KIF23, ARHGEF11, PTPN11, RND2, PDE4A, KIF3C, EIF4G2, GAS7, NGEF, HAP1, SMAD4, CABLES1, FIGN, GFAP
Candidate Mus musculus genes, from OCR of the figure and alias matching: Cspg5, Ccn5, Apoe, Wnt5a, Serpine1, Bmp4, Ngfr, Cdh2, Tnfrsf19, Efnb3, Egfr, Itga4, Ngf, Kndc1, Map2, Hpse, Cp, Myh10, Fgf2, Farp2, Als2, Kif23, Arhgef11, Ptpn11, Rnd2, Pde4a, Kif3c, Eif4g2, Gas7, Ngef, ras, Hap1, Smad4, Cables1, Fign, Gfap

Caption: Sex-specific regulation of NGF signaling and neurite growth signaling pathway following VEGF instillations. IPA revealed VEGF-induced neurite growth pathway activation in male DRG but not female DRG. Red color indicates upregulation of genes; green color indicates downregulation of genes, orange color indicates predicted activation for signaling pathways, and blue color indicates predicted inhibition for signaling pathways
Paper: Transcriptome Profiling Suggests Molecular Sexual Dimorphism in Lumbosacral Dorsal Root Ganglia and Sex-specific Mechanisms Underlying Visceral Pain. Sathish Kumar Yesupatham, et al. Physiol Genomics. 2026 Jan 01;58(1). PMC12704462, F6
Pathway figure: Sex-specific regulation of NGF signaling and neurite growth signaling pathway following VEGF instillations
